Fbxw4 (MGI:MGI:1354698)
Organism: Mus musculus
Type: Gene Ontology causal activity model

Annotated activities:
- Fbxw4 acts causally upstream of or within limb development [genetic interaction: PMID 8666395]
- Fbxw4 acts causally upstream of or within embryonic digit morphogenesis [mutant phenotype: PMID 10471509]
- Fbxw4 acts causally upstream of or within positive regulation of mesenchymal cell proliferation [mutant phenotype: PMID 9733575]
- Fbxw4 acts causally upstream of or within cartilage development [mutant phenotype: PMID 9733575]